Subunit: JUND
Organism: Homo sapiens

Complexes listed under this subunit:
1. JUND-TAP1 complex: JUND, TAP1 [CORUM; PMID 8939957]
2. JUND x2, FOSB x2 [PDB; PDB:7ucc, PDB:5vpb, PDB:5vpe, PDB:7ucd, PDB:5vpd, PDB:5vpa, PDB:5vpf, PDB:5vpc]
3. Menin-JUND transcription inhibition complex: MEN1, JUND [ComplexPortal, PDB; PMID 14755292, 22327296; PDB:3u86]
4. bZIP transcription factor complex, BATF-JUND: JUND, BATF [ComplexPortal; PMID 20102225, 14755292, 23661758, 28186491]
5. bZIP transcription factor complex, ATF7-JUND: JUND, ATF7 [ComplexPortal; PMID 20102225, 14755292, 23661758, 28186491]
6. bZIP transcription factor complex, BATF3-JUND: JUND, BATF3 [ComplexPortal, hu.MAP2; PMID 20102225, 14755292, 23661758, 28186491]